A biochemical reaction

## Equation
Pyridoxine + Oxygen <=> Pyridoxal + Hydrogen peroxide

## Compounds
Oxygen (C00007, O2)
Hydrogen peroxide (C00027, H2O2)
Pyridoxal (C00250, C8H9NO3)
Pyridoxine (C00314, C8H11NO3)

## Substrate-product pairs
Pyridoxal / Pyridoxine (RC00116)
Oxygen / Hydrogen peroxide (RC02755)

## Pathways
Vitamin B6 metabolism (map00750)
Metabolic pathways (map01100)
Microbial metabolism in diverse environments (map01120)

This reaction is pyridoxine:oxygen oxidoreductase (deaminating).
KEGG reaction R01711

## Enzymes
pyridoxine 4-oxidase (EC 1.1.3.12)
pyridoxal 5'-phosphate synthase (EC 1.4.3.5)

## Orthologs
pyridoxamine 5'-phosphate oxidase (pdxH, PNPO, K00275): human PNPO; budding yeast PDX3, YGR017W; Arabidopsis AT2G46580; E. coli pdxH
pyridoxine 4-oxidase (pno, K18607)
pyridoxal 5'-phosphate synthase / NAD(P)H-hydrate epimerase (PPOX, K23998): Arabidopsis PPOX

## Cross-references
RHEA: 15036
